# SCF(COI1) ubiquitin ligase complex, variant CUL1-RBX1A-ASK17
Organism: Arabidopsis thaliana
Complex Portal accession: CPX-1444
Also called: SCF-COI1 ubiquitin-ligase complex; Cullin-RING Ligase 1 complex; Cullin-RING ubiquitin Ligase 1 complex; Cullin-Really Interesting New Gene E3 Ligase 1; Cullin-RING E3 ubiquitin ligase 1; CRL1 complex
Assembly: Heterotetramer

SCF(COI1) is a member of the SCF (Skp1-Cullin-F-box) E3 ubiquitin ligase family, which catalyse the last step of ubiquitination cascade, promoting transfer of ubiquitin from an E2 enzyme to form a covalent bond with a substrate lysine. It perceives jasmonate signal and degrades Jasmonate ZIM Domain (JAZ) proteins, which repress the transcription factor MYC2 (Q39204) that binds to cis-acting elements of jasmonate response genes.

Properties: CUL1 is rigid and elongated and functions as a scaffold in the complex. ASK17 binds to the N-terminal Cullin repeat region 1 of CUL1 (CR1) and acts as an adapter recruiting the F-box protein COI1 which binds jasmonate and the substrate JAZ proteins. RBX1A binds to the C-terminal cullin-homology domain of CUL1 (CH) and recruits the E2 enzyme. N-terminal tri-helical F-box motif of COI1 binds to ASK17 via its C-terminal horseshoe-shaped solenoid domain formed by 18 tandem leucine-rich repeats (LRR). The top surface of the COI1 LRR domain has three long intra-repeat loops (loop-2, loop-12 and loop-14) that are involved in hormone and polypeptide substrate binding. The short Glu200-Val220 sequence of JAZ family protein TIFY10A (Q9LMA8) functions as the JAZ1 degron. Inositol pentakisphosphate functions as a cofactor of COI1 and potentiates jasmonate perception by the complex.

Gene Ontology: jasmonic acid mediated signaling pathway (GO:0009867); response to jasmonic acid (GO:0009753); SCF ubiquitin ligase complex (GO:0019005)

Components:
- jasmonates (CHEBI:24937), 1 copy
- zinc(2+) (CHEBI:29105), 3 copies
- COI1 (Coronatine-insensitive protein 1, UniProt O04197), 1 copy
- RBX1A (RING-box protein 1a, UniProt Q940X7), 1 copy
- CUL1 (Cullin-1, UniProt Q94AH6), 1 copy
- ASK17 (SKP1-like protein 17, UniProt Q9SL65), 1 copy

EC: 2.3.2.27
Evidence: biological system reconstruction evidence based on inference from background scientific knowledge used in manual assertion (ECO:0005547)
References: PMID 20927106, PMID 21554755